CBLN2 (Homo sapiens): relations recorded in Comparative Toxicogenomics Database

CBLN2 is affected by 2,3,7,8-tetrachlorodibenzodioxine [PMID 21802500]; Delta(9)-tetrahydrocannabinol [PMID 29691375]; all-trans-retinoic acid [PMID 23724009]; aristolochic acid A [PMID 33212167]; benzo[a]pyrene [PMID 21802500, 27901495, 32234424]; bisphenol A [PMID 31601247]; butanal [PMID 26079696]; calcitriol [PMID 21592394]; clorgyline [PMID 19691856]; entinostat [PMID 27188386]; fulvestrant [PMID 31601247]; nickel atom [PMID 24768652]; silicon dioxide [PMID 25895662]; sodium arsenite [PMID 34032870]; testosterone [PMID 21592394]; thapsigargin [PMID 22378314]; triclosan [PMID 30510588]; tunicamycin [PMID 22378314]; valproic acid [PMID 23179753, 24896083, 25979313].